DBDPE-induced mitochondrial complex I inhibition leading to population decline
Homo sapiens pathway, WikiPathways WP5726
Classified as: brain disease pathway; neuron

Molecular Adverse Outcome Pathway for AOP 564, "DBDPE-induced inhibition of mitochondrial complex Ⅰ leading to population decline via neurotoxicity and metabotoxicity.". Key Event nodes and the relationships between them are from AOP-Wiki RDF 97191db (2026-08-01); the green pathway nodes are the molecular pathways mapped to each Key Event and approved in the molAOP Builder (snapshot 2026-08-13).

Steps of the pathway:
- KE1541: Mitochondrial Complex I inhibition is linked to [Mitochondrial complex I assembly model OXPHOS system]
- KE1541: Mitochondrial Complex I inhibition -> KE2299: Altered, Redox Homeostasis
- KE2299: Altered, Redox Homeostasis is linked to [Oxidative stress response]
- KE2299: Altered, Redox Homeostasis -> KE178: Mitochondrial electron transport chain, disrupted
- KE178: Mitochondrial electron transport chain, disrupted is linked to [Electron transport chain: OXPHOS system in mitochondria]
- KE178: Mitochondrial electron transport chain, disrupted is linked to [Mitochondrial complex I assembly model OXPHOS system]
- KE178: Mitochondrial electron transport chain, disrupted -> KE40: Mitochondrial ATP production, decreased
- KE40: Mitochondrial ATP production, decreased is linked to [AMP-activated protein kinase signaling]
- KE40: Mitochondrial ATP production, decreased is linked to [Mitochondrial gene expression]
- KE40: Mitochondrial ATP production, decreased is linked to [Mitochondrial beta-oxidation]
- KE40: Mitochondrial ATP production, decreased -> KE2300: Disruption, Glucolipid metabolism
- KE40: Mitochondrial ATP production, decreased -> KE2151: Disruption, neurotransmitter release
- KE2300: Disruption, Glucolipid metabolism is linked to [Lipid metabolism pathway]
- KE2300: Disruption, Glucolipid metabolism is linked to [Glycolysis and gluconeogenesis]
- KE2300: Disruption, Glucolipid metabolism -> KE566: impaired, Larval development
- KE566: impaired, Larval development -> KE2302: Increase, Malformations
- KE2302: Increase, Malformations -> KE351: Increased Mortality
- KE351: Increased Mortality -> KE360: Decrease, Population growth rate
- KE2151: Disruption, neurotransmitter release is linked to [Synaptic vesicle pathway]
- KE2151: Disruption, neurotransmitter release -> KE2301: Abnormal, Behavior
- KE2301: Abnormal, Behavior -> KE566: impaired, Larval development

Linked pathways: Mitochondrial complex I assembly model OXPHOS system; Mitochondrial beta-oxidation; Mitochondrial gene expression; Electron transport chain: OXPHOS system in mitochondria; Glycolysis and gluconeogenesis; AMP-activated protein kinase signaling; Oxidative stress response; Lipid metabolism pathway; Synaptic vesicle pathway
Notes on components:
- [Mitochondrial complex I assembly model OXPHOS system]: molAOP Builder mapping: high confidence, causative connection; assessment relationship=causative, basis=known, specificity=specific, coverage=keysteps; approved 2026-08-10T08:22:03.113130
- [Mitochondrial beta-oxidation]: molAOP Builder mapping: high confidence, causative connection; assessment relationship=None, basis=None, specificity=None, coverage=None; approved 2026-03-16T14:14:55.641134
- [Mitochondrial gene expression]: molAOP Builder mapping: high confidence, causative connection; assessment relationship=None, basis=None, specificity=None, coverage=None; approved 2026-02-25T12:29:33.602913
- [Electron transport chain: OXPHOS system in mitochondria]: molAOP Builder mapping: high confidence, responsive connection; assessment relationship=None, basis=None, specificity=None, coverage=None; approved 2026-03-16T14:13:58.705415
- [Glycolysis and gluconeogenesis]: molAOP Builder mapping: high confidence, responsive connection; assessment relationship=responsive, basis=known, specificity=includes, coverage=keysteps; approved 2026-08-10T09:52:29.550927
- [AMP-activated protein kinase signaling]: molAOP Builder mapping: medium confidence, responsive connection; assessment relationship=responsive, basis=likely, specificity=includes, coverage=minor; approved 2026-08-13T12:32:00.095228
- [Oxidative stress response]: molAOP Builder mapping: high confidence, other connection; assessment relationship=bidirectional, basis=known, specificity=specific, coverage=keysteps; approved 2026-08-10T09:54:04.974852
- [Lipid metabolism pathway]: molAOP Builder mapping: high confidence, responsive connection; assessment relationship=responsive, basis=known, specificity=includes, coverage=minor; approved 2026-08-10T09:52:56.192650
- [Mitochondrial complex I assembly model OXPHOS system]: molAOP Builder mapping: high confidence, causative connection; assessment relationship=causative, basis=known, specificity=includes, coverage=keysteps; approved 2026-08-11T11:44:49.558899
- [Synaptic vesicle pathway]: molAOP Builder mapping: high confidence, undefined connection; assessment relationship=unclear, basis=known, specificity=specific, coverage=keysteps; approved 2026-08-10T10:05:48.415608
References:
- Martens M et al. (2022) Providing Adverse Outcome Pathways from the AOP-Wiki in a Semantic Web Format to Increase Usability and Accessibility of the Content Appl In Vitro Toxicol. PMID 35388368
- Martens M et al. (2018) Introducing WikiPathways as a Data-Source to Support Adverse Outcome Pathways for Regulatory Risk Assessment of Chemicals and Nanomaterials Front Genet. PMID 30622555